Complex: MERS-CoV NSP15 complex
Organism: Betacoronavirus England 1
Complex Portal accession: CPX-5785
Also called: NendoU complex
Assembly: Homohexamer

The MERS coronavirus uridylate-specific endoribonuclease complex which cleaves RNA of uridylates through the formation of a 2′-3′ cyclic phosphodiester and 5'-hydroxyl termini, acting on both, single-and double stranded RNA.

Properties: Forms 2 stacked rings, made up of a dimer of trimers. RNA appears to bind to the outside of the hexamer and interact with both trimers

Gene Ontology: viral RNA genome replication (GO:0039694); endoribonuclease activity (GO:0004521); endoribonuclease complex (GO:1902555); single-stranded RNA binding (GO:0003727); double-stranded RNA binding (GO:0003725)

Components:
1. rep processed chain (Replicase polyprotein 1ab, UniProt K9N7C7-PRO_0000422452), 6 copies

Disease: Coronavirus infectious disease [EFO:0007224]: results in infection in animals and humans, has material basis in coronaviruses, which are transmitted by droplet spread of respiratory secretions or transmitted by ingestion of contaminated food.
Evidence: physical interaction evidence used in manual assertion (ECO:0000353); intact:EBI-25568763
References: PMID 32288963, PMID 30135128